Hexamethonium
Gallus gallus, Comparative Toxicogenomics Database, MeSH D018738

Interactions in context:
- Hexamethonium binds to and results in decreased activity of [CHRNA2 protein binds to CHRNA5 protein binds to CHRNB2 protein] (PMID 10908297)
- Hexamethonium binds to and results in decreased activity of [CHRNA4 protein binds to CHRNB2 protein] (PMID 10908297)
